Reactions and enzymes of one metabolic pathway
- 2,4-dichlorophenol 6-monooxygenase (EC 1.14.13.20): 4-chloro-2-methylphenol + NADPH + O2 = 5-chloro-3-methylcatechol + NADP+ + H2O
   note: natural substrates
   ids: MetaCyc RXN-9866; BRENDA BS425625
-  (EC 1.14.11): 4-chloro-2-methylphenoxyacetate + 2-oxoglutarate + dioxygen = 2-methyl-4-chlorophenol + glyoxylate + succinate + CO2
   note: natural substrates
   ids: MetaCyc RXN-9864
Gene names in square brackets are Swiss-Prot proteins with that EC number.

Pathway: 4-chloro-2-methylphenoxyacetate degradation (MetaCyc pathway; reactions matched in BKMS-react)